Category II solution for blocked reactions in peroxisomal fatty acid degradation
The human metabolic reconstruction Recon 1 directs hypotheses of novel human metabolic functions. Ottar Rolfsson, et al. BMC Syst Biol. 2011;5:155-155. PMC3224382, F7

Category II solution for blocked reactions in peroxisomal fatty acid degradation. The blocked reactions (red arrows) are all catalysed by acetyl-CoA-acyltransferase (EC 2.3.1.16). The SMILEY solutions (green arrows) for each of the five blocked reactions generated a complete degradation pathway for saturated fatty acids in the peroxisome starting with stearoyl-CoA (StCoa) and ending in octanoyl-CoA (OcCoa) through stepwise removal of two carbons from the acyl chain. Abbreviations are as described in the BiGG database []. Enzyme commission numbers of all reactions are shown. Metabolites and reactions in blue are not blocked. The number of carbons of each fatty acid-CoA derivative is indicated. The results show that the SMILEY algorithm is capable of generating plausible solutions to blocked reactions in human metabolism. The resolving reactions suggested by SMILEY correspond to well-characterised reactions involved in the β-oxidation of fatty acids [,].
